Curated chemical-gene interactions, Comparative Toxicogenomics Database
Organism: Mus musculus

Effects on cell and tissue processes:
- the compound results in increased negative regulation of cell death, in Hippocampus (PMID 29174112)
- the compound inhibits the reaction [[Oxygen deficiency co-treated with Glucose deficiency] results in increased positive regulation of cell death], in Hippocampus (PMID 29174112)

Compound: Amphibian Venoms (MeSH D000664)
